Hyperplasia, Leydig cell leads to decreased, Fertility
Key event relationship 462, AOP-Wiki
Upstream event: Hyperplasia, Leydig cell
Downstream event: decreased, Fertility

Part of:
- PPARα activation leading to impaired fertility in adult male rodents (AOP 51)